7,8-dihydroneopterin triphosphate biosynthesis in Xanthomonas euvesicatoria pv. vesicatoria (strain 85-10) (Xanthomonas campestris pv. vesicatoria)

Class: Cofactor biosynthesis

Sub-pathway: 7,8-dihydroneopterin triphosphate from GTP
Step 1 of 1: GTP cyclohydrolase 1, gene folE (XCV4402), UniProt Q3BM80, EC 3.5.4.16
  GTP + H2O = 7,8-dihydroneopterin 3'-triphosphate + formate + H(+) [RHEA:17473]
  Evidence for the pathway: by sequence model
Step 1 of 1: GTP cyclohydrolase FolE2, gene folE2 (XCV1813), UniProt Q3BUL9, EC 3.5.4.16
  GTP + H2O = 7,8-dihydroneopterin 3'-triphosphate + formate + H(+) [RHEA:17473]
  Function: Converts GTP to 7,8-dihydroneopterin triphosphate.
  Evidence for the pathway: by sequence model
